RHEA:77183: uridine-5'-aldehyde + L-threonine = (5'S,6'S)-C-glycyluridine + acetaldehyde

Left side:
- uridine-5'-aldehyde: CHEBI:86258; formula C9H10N2O6, charge 0; SMILES O=C[C@H]1O[C@@H](n2ccc(=O)[nH]c2=O)[C@H](O)[C@@H]1O
- L-threonine [L-threonine zwitterion]: CHEBI:57926; formula C4H9NO3, charge 0; SMILES C[C@@H](O)[C@H]([NH3+])C(=O)[O-]
Right side:
- (5'S,6'S)-C-glycyluridine [(5'S,6'S)-C-glycyluridine zwitterion]: CHEBI:229461; formula C11H15N3O8, charge 0; SMILES [NH3+][C@H](C(=O)[O-])[C@H](O)[C@H]1O[C@@H](n2ccc(=O)[nH]c2=O)[C@H](O)[C@@H]1O
- acetaldehyde: CHEBI:15343; formula C2H4O, charge 0; SMILES CC=O
Reaction SMILES (left to right): O=C[C@H]1O[C@@H](N2C=CC(=O)NC2=O)[C@H](O)[C@@H]1O.C[C@@H](O)[C@H]([NH3+])C(=O)[O-]>>[H][C@]1([C@@H](O)[C@H]([NH3+])C(=O)[O-])O[C@@H](N2C=CC(=O)NC2=O)[C@H](O)[C@@H]1O.[H]C(C)=O
Status: approved, chemically balanced.

Enzymes curated in Swiss-Prot (3 proteins, 2 organisms):
- Streptomyces sp: lipK, L-threonine:uridine-5'-aldehyde transaldolase (D4QF24; physiological direction left-to-right; experimental; PMID:23110675); capH, L-threonine:uridine-5'-aldehyde transaldolase (E1CG38; physiological direction left-to-right; experimental; PMID:29343643, PMID:25855790)
- Amycolatopsis sp: cpr25, L-threonine:uridine-5'-aldehyde transaldolase (A0A0E3Z9M4; physiological direction left-to-right; by similarity)

Literature: PMID:25855790, PMID:29343643, PMID:23110675
